MNXR164217: carotenoid phi-ring synthase

Reaction: a carotenoid beta-end group (MNXM10891) + 2 Acceptor (MNXM8975) = a carotenoid phi-end group (MNXM1096796) + 2 a reduced two electron carrier (MNXM36)
Not balanced or not checked.
Compounds:
- a carotenoid beta-end group (MNXM10891; metacycM:Carotenoid-beta-end-group), C19H28, charge 0, SMILES C=C(C)/C=C/C=C(C)/C=C/C1=C(C)CCCC1(C)C
- Acceptor (MNXM8975; keggC:C00028)
- a carotenoid phi-end group (MNXM1096796; metacycM:Carotenoid-phi-end-group), C19H24, charge 0, SMILES C=C(C)/C=C/C=C(C)/C=C/C1=C(C)C=CC(C)=C1C
- a reduced two electron carrier (MNXM36; metacycM:Donor-H2), H4*, charge 0, SMILES [H][*]([H])([H])[H]
EC numbers: 1.3.99.39 (carotenoid phi-ring synthase)

The same reaction in each source database:
- MetaCyc RXN-19143: a carotenoid beta-end group + 2 an oxidized electron carrier => a carotenoid φ-end group + 2 a reduced two electron carrier
